Organism: Paraburkholderia phymatum (strain DSM 17167 / CIP 108236 / LMG 21445 / STM815) (Burkholderia phymatum)

Sub-pathway: L-leucine from 3-methyl-2-oxobutanoate
Step 1 of 4: 2-isopropylmalate synthase, gene leuA (Bphy_2017), UniProt B2JDN6, EC 2.3.3.13
  3-methyl-2-oxobutanoate + acetyl-CoA + H2O = (2S)-2-isopropylmalate + CoA + H(+) [RHEA:21524]
  Cofactors: Mn(2+)
  Location: Cytoplasm
  Function: Catalyzes the condensation of the acetyl group of acetyl-CoA with 3-methyl-2-oxobutanoate (2-ketoisovalerate) to form 3-carboxy-3-hydroxy-4-methylpentanoate (2-isopropylmalate).
  Evidence for the pathway: by sequence model
Step 2 of 4: 3-isopropylmalate dehydratase large subunit, gene leuC (Bphy_4367), UniProt B2JQE1, EC 4.2.1.33
  (2R,3S)-3-isopropylmalate = (2S)-2-isopropylmalate [RHEA:32287]
  Cofactors: [4Fe-4S] cluster
  Evidence for the pathway: by sequence model
Step 2 of 4: 3-isopropylmalate dehydratase small subunit, gene leuD (Bphy_4368), UniProt B2JQE2, EC 4.2.1.33
  (2R,3S)-3-isopropylmalate = (2S)-2-isopropylmalate [RHEA:32287]
  Evidence for the pathway: by sequence model

Pathway: L-leucine biosynthesis (amino-acid biosynthesis) in Paraburkholderia phymatum (strain DSM 17167 / CIP 108236 / LMG 21445 / STM815) (Burkholderia phymatum).
